pentan-3-ol + NAD(+) = pentan-3-one + NADH + H(+)
Rhea reaction RHEA:88191

Left side:
- pentan-3-ol: CHEBI:77519; formula C5H12O, charge 0
- NAD(+) [NAD(1−)]: CHEBI:57540; formula C21H26N7O14P2, charge -1; SMILES NC(=O)c1ccc[n+]([C@@H]2O[C@H](COP(=O)([O-])OP(=O)([O-])OC[C@H]3O[C@@H](n4cnc5c(N)ncnc54)[C@H](O)[C@@H]3O)[C@@H](O)[C@H]2O)c1
Right side:
- pentan-3-one: CHEBI:87755; formula C5H10O, charge 0; SMILES CCC(=O)CC
- NADH [NADH(2−)]: CHEBI:57945; formula C21H27N7O14P2, charge -2; SMILES NC(=O)C1=CN([C@@H]2O[C@H](COP(=O)([O-])OP(=O)([O-])OC[C@H]3O[C@@H](n4cnc5c(N)ncnc54)[C@H](O)[C@@H]3O)[C@@H](O)[C@H]2O)C=CC1
- H(+) [hydron]: CHEBI:15378; formula H, charge 1; SMILES [H+]
Status: approved, chemically balanced.
Specific form of: a secondary alcohol + NAD(+) = a ketone + NADH + H(+) (RHEA:10740)

Literature: PMID:1618764
